dysbindin
KEGG ortholog K20189
Symbol: DTNBP1, BLOC1S8

Pathways
- Lysosome (map04142)

Diseases
- Hermansky-Pudlak syndrome (H00166)

Functional classification
- KEGG Orthology (KO) > Brite Hierarchies > Protein families: genetic information processing > Membrane trafficking
- Membrane trafficking > Endosome - Lysosome transport > Others > BLOC-1 complex

Genes in model organisms
- Homo sapiens (human): DTNBP1
- Mus musculus (house mouse): Dtnbp1
- Drosophila melanogaster (fruit fly): Dysb
- Rattus norvegicus (rat): Dtnbp1
- Danio rerio (zebrafish): dtnbp1a, dtnbp1b, si:ch211-253b8.5

Cross-references
- GO: 0031083

References
- Numakawa T et al. Evidence of novel neuronal functions of dysbindin, a susceptibility gene for schizophrenia. Hum Mol Genet 13:2699-708 (2004) doi:10.1093/hmg/ddh280
- Larimore J et al. Mutations in the BLOC-1 subunits dysbindin and muted generate divergent and dosage-dependent phenotypes. J Biol Chem 289:14291-300 (2014) doi:10.1074/jbc.M114.553750
